EIF5: innate immunity interactions
Curated in InnateDB. Organism: Homo sapiens.

- APP interacts with EIF5 (physical association). protein array, PMID 21832049
- EIF5 interacts with Stat3 (physical association). pull down, epithelial cell, embryonic kidney cell line, PMID 24013128